(4R)-hydroxysphinganine(in) + ATP + H2O = (4R)-hydroxysphinganine(out) + ADP + phosphate + H(+)
Rhea reaction RHEA:38687

Left side:
- (4R)-hydroxysphinganine [phytosphingosine(1+)] (inside): CHEBI:64124; formula C18H40NO3, charge 1; SMILES CCCCCCCCCCCCCC[C@@H](O)[C@@H](O)[C@@H]([NH3+])CO
- ATP [ATP(4−)]: CHEBI:30616; formula C10H12N5O13P3, charge -4; SMILES Nc1ncnc2c1ncn2[C@@H]1O[C@H](COP(=O)([O-])OP(=O)([O-])OP(=O)([O-])[O-])[C@@H](O)[C@H]1O
- H2O [water]: CHEBI:15377; formula H2O, charge 0; SMILES O
Right side:
- (4R)-hydroxysphinganine [phytosphingosine(1+)] (outside): CHEBI:64124; formula C18H40NO3, charge 1; SMILES CCCCCCCCCCCCCC[C@@H](O)[C@@H](O)[C@@H]([NH3+])CO
- ADP [ADP(3−)]: CHEBI:456216; formula C10H12N5O10P2, charge -3; SMILES Nc1ncnc2c1ncn2[C@@H]1O[C@H](COP(=O)([O-])OP(=O)([O-])[O-])[C@@H](O)[C@H]1O
- phosphate [hydrogenphosphate]: CHEBI:43474; formula HO4P, charge -2; SMILES O=P([O-])([O-])O
- H(+) [hydron]: CHEBI:15378; formula H, charge 1; SMILES [H+]
Reaction SMILES (left to right): CCCCCCCCCCCCCC[C@@H](O)[C@@H](O)[C@@H]([NH3+])CO.NC1=NC=NC2=C1N=CN2[C@@H]1O[C@H](COP(=O)([O-])OP(=O)([O-])OP(=O)([O-])[O-])[C@@H](O)[C@H]1O.[H]O[H]>>CCCCCCCCCCCCCC[C@@H](O)[C@@H](O)[C@@H]([NH3+])CO.NC1=NC=NC2=C1N=CN2[C@@H]1O[C@H](COP(=O)([O-])OP(=O)([O-])[O-])[C@@H](O)[C@H]1O.O=P([O-])([O-])O.[H+]
Status: approved, transport across a membrane, chemically balanced.

Literature: PMID:12034738
